EC 1.10.3.1: catechol oxidase (BRENDA) (part 4 of 6)
Reaction: 2 catechol +

Aclecio Melo, G.; Massao Shimizu, M.; Mazzafera, P. Polyphenoloxidase activity in coffee leaves and its role in resistance against the coffee leaf miner and coffee leaf rust (2006), Phytochemistry, 67, 277-285.
Organisms: Coffea arabica, Coffea brevipes, Coffea eugenioides, Coffea guarini, Coffea kapakata, Coffea liberica, Coffea liberica var. dewevrei, Coffea racemosa, Coffea salvatrix, Coffea stenophylla, Coffea canephora
Protein: cv. Mundo Novo [Coffea arabica]; cv. Conilon [Coffea canephora]
Natural substrates and products: mechanical damage by Hemileia vastatrix fungus, the causal agent of the leaf orange rust disease, inoculation and Leucoptera coffeella, the coffee leaf miner, infestation caused different responses in PPO activity in different Coffea species, level of damage or resistance, overview [Coffea arabica, Coffea eugenioides, Coffea canephora, Coffea stenophylla, Coffea guarini, Coffea liberica var. dewevrei, Coffea racemosa, Coffea liberica, Coffea kapakata, Coffea brevipes, Coffea salvatrix]
Substrates and products: 4-methylcatechol + O2 -> 4-methyl-1,2-benzoquinone + H2O [Coffea arabica, Coffea eugenioides, Coffea canephora, Coffea stenophylla, Coffea guarini, Coffea liberica var. dewevrei, Coffea racemosa, Coffea liberica, Coffea kapakata, Coffea brevipes, Coffea salvatrix]; 5-caffeoyl quinic acid + O2 -> ? (i.e. chlorogenic acid) [Coffea arabica, Coffea eugenioides, Coffea canephora, Coffea stenophylla, Coffea guarini, Coffea liberica var. dewevrei, Coffea racemosa, Coffea liberica, Coffea kapakata, Coffea brevipes, Coffea salvatrix]; caffeic acid + O2 -> ? [Coffea arabica, Coffea eugenioides, Coffea canephora, Coffea stenophylla, Coffea guarini, Coffea liberica var. dewevrei, Coffea racemosa, Coffea liberica, Coffea kapakata, Coffea brevipes, Coffea salvatrix]; catechol + 1/2 O2 -> 1,2-benzoquinone + H2O [Coffea arabica, Coffea eugenioides, Coffea canephora, Coffea stenophylla, Coffea guarini, Coffea liberica var. dewevrei, Coffea racemosa, Coffea liberica, Coffea kapakata, Coffea brevipes, Coffea salvatrix]; coumaric acid + O2 -> ? [Coffea guarini, Coffea liberica var. dewevrei]; cumaric acid + O2 -> ? [Coffea stenophylla]; hydroxyquinone + O2 -> ? [Coffea guarini, Coffea liberica var. dewevrei]; L-3-hydroxytyrosine + L-dopa + O2 -> ? [Coffea arabica, Coffea eugenioides, Coffea canephora, Coffea stenophylla, Coffea guarini, Coffea liberica var. dewevrei, Coffea liberica, Coffea kapakata]; L-dopa + 1/2 O2 -> L-dopaquinone + H2O (i.e. L-3,4-dihydroxyphenylalanine) [Coffea stenophylla, Coffea guarini, Coffea liberica var. dewevrei]; substrate specificity, overview, the enzyme catalyzes the hydroxylation of monophenols to o-diphenols, monophenolase activity EC 1.14.18.1, and the oxidation of the o-diphenols to o-quinones, diphenolase activity EC 1.10.3.1, cross-reaction analysis, overview [Coffea arabica, Coffea eugenioides, Coffea canephora, Coffea stenophylla, Coffea guarini, Coffea liberica var. dewevrei, Coffea racemosa, Coffea liberica, Coffea kapakata, Coffea brevipes, Coffea salvatrix]
Specific activity: 0.00018 µmol/min/mg (substrate caffeic acid or catechol, leaf enzyme extract) [Coffea salvatrix]; 0.00042 µmol/min/mg (substrate caffeic acid, leaf enzyme extract) [Coffea brevipes]; 0.00042 µmol/min/mg (substrate coumaric acid, leaf enzyme extract) [Coffea liberica var. dewevrei]; 0.00054 µmol/min/mg (substrate 3-hydroxytyrosine, leaf enzyme extract) [Coffea canephora]; 0.0006 µmol/min/mg (substrate 3-hydroxytyrosine, leaf enzyme extract) [Coffea eugenioides]; 0.0006 µmol/min/mg (substrate coumaric acid, leaf enzyme extract) [Coffea stenophylla, Coffea guarini]; 0.00084 µmol/min/mg (substrate 3-hydroxytyrosine, leaf enzyme extract) [Coffea liberica]; 0.0009 µmol/min/mg (substrate 3-hydroxytyrosine, leaf enzyme extract) [Coffea arabica]; 0.0012 µmol/min/mg (substrate catechol, leaf enzyme extract) [Coffea liberica var. dewevrei]; 0.0014 µmol/min/mg (substrate caffeic acid, leaf enzyme extract) [Coffea liberica var. dewevrei, Coffea liberica]; 0.002 µmol/min/mg (substrate 3-hydroxytyrosine, leaf enzyme extract) [Coffea stenophylla, Coffea kapakata]; 0.002 µmol/min/mg (substrate 4-methylcatechol, leaf enzyme extract) [Coffea salvatrix]; 0.002 µmol/min/mg (substrate caffeic acid, leaf enzyme extract) [Coffea eugenioides]; 0.0022 µmol/min/mg (substrate catechol, leaf enzyme extract) [Coffea brevipes]; 0.003 µmol/min/mg (substrate 3-hydroxytyrosine, leaf enzyme extract) [Coffea guarini]; 0.003 µmol/min/mg (substrate 4-methylcatechol, leaf enzyme extract) [Coffea brevipes]; 0.004 µmol/min/mg (substrate 3-hydroxytyrosine, leaf enzyme extract) [Coffea liberica var. dewevrei]; 0.004 µmol/min/mg (substrate 5-caffeoyl quinic acid, leaf enzyme extract) [Coffea salvatrix]; 0.004 µmol/min/mg (substrate caffeic acid, leaf enzyme extract) [Coffea canephora, Coffea stenophylla]; 0.0045 µmol/min/mg (substrate catechol, leaf enzyme extract) [Coffea eugenioides]; 0.005 µmol/min/mg (substrate 5-caffeoyl quinic acid, leaf enzyme extract) [Coffea brevipes]; 0.005 µmol/min/mg (substrate caffeic acid, leaf enzyme extract) [Coffea arabica]; 0.006 µmol/min/mg (substrate caffeic acid, leaf enzyme extract) [Coffea racemosa, Coffea kapakata]; 0.006 µmol/min/mg (substrate catechol, leaf enzyme extract) [Coffea arabica]; 0.0063 µmol/min/mg (substrate catechol, leaf enzyme extract) [Coffea liberica]; 0.0065 µmol/min/mg (substrate catechol, leaf enzyme extract) [Coffea stenophylla]; 0.007 µmol/min/mg (substrate 5-caffeoyl quinic acid or 4-methylcatechol, leaf enzyme extract) [Coffea liberica var. dewevrei]; 0.008 µmol/min/mg (substrate 5-caffeoyl quinic acid, leaf enzyme extract) [Coffea kapakata]; 0.008 µmol/min/mg (substrate caffeic acid, leaf enzyme extract) [Coffea liberica var. dewevrei]; 0.008 µmol/min/mg (substrate catechol, leaf enzyme extract) [Coffea canephora]; 0.0083 µmol/min/mg (substrate 4-methylcatechol, leaf enzyme extract) [Coffea eugenioides, Coffea liberica]; 0.01 µmol/min/mg (substrate catechol, leaf enzyme extract) [Coffea kapakata]; 0.011 µmol/min/mg (substrate 5-caffeoyl quinic acid, leaf enzyme extract) [Coffea liberica]; 0.0124 µmol/min/mg (substrate 5-caffeoyl quinic acid, leaf enzyme extract) [Coffea eugenioides]; 0.014 µmol/min/mg (substrate caffeic acid, leaf enzyme extract) [Coffea guarini]; 0.016 µmol/min/mg (substrate 5-caffeoyl quinic acid, leaf enzyme extract) [Coffea arabica]; 0.017 µmol/min/mg (substrate 5-caffeoyl quinic acid, leaf enzyme extract) [Coffea stenophylla]; 0.018 µmol/min/mg (substrate 4-methylcatechol, leaf enzyme extract) [Coffea canephora]; 0.019 µmol/min/mg (substrate 4-methylcatechol, leaf enzyme extract) [Coffea arabica]; 0.02 µmol/min/mg (substrate 4-methylcatechol, leaf enzyme extract) [Coffea stenophylla]; 0.023 µmol/min/mg (substrate 4-methylcatechol, leaf enzyme extract) [Coffea kapakata]; 0.023 µmol/min/mg (substrate catechol, leaf enzyme extract) [Coffea racemosa]; 0.026 µmol/min/mg (substrate 5-caffeoyl quinic acid, leaf enzyme extract) [Coffea canephora]; 0.03 µmol/min/mg (substrate 4-methylcatechol, leaf enzyme extract) [Coffea racemosa]
Specific activity: 0.036 µmol/min/mg (substrate catechol, leaf enzyme extract) [Coffea liberica var. dewevrei]; 0.04 µmol/min/mg (substrate 4-methylcatechol, leaf enzyme extract) [Coffea liberica var. dewevrei]; 0.045 µmol/min/mg (substrate catechol, leaf enzyme extract) [Coffea guarini]; 0.051 µmol/min/mg (substrate 5-caffeoyl quinic acid, leaf enzyme extract) [Coffea liberica var. dewevrei, Coffea racemosa]; 0.073 µmol/min/mg (substrate 4-methylcatechol, leaf enzyme extract) [Coffea guarini]; 0.09 µmol/min/mg (substrate 5-caffeoyl quinic acid, leaf enzyme extract) [Coffea guarini]
Source tissue: leaf [Coffea arabica, Coffea eugenioides, Coffea canephora, Coffea stenophylla, Coffea guarini, Coffea liberica var. dewevrei, Coffea racemosa, Coffea liberica, Coffea kapakata, Coffea brevipes, Coffea salvatrix]
Names used: cf. EC 1.14.18.1 [Coffea arabica, Coffea eugenioides, Coffea canephora, Coffea stenophylla, Coffea guarini, Coffea liberica var. dewevrei, Coffea racemosa, Coffea liberica, Coffea kapakata, Coffea brevipes, Coffea salvatrix]; polyphenoloxidase [Coffea arabica, Coffea eugenioides, Coffea canephora, Coffea stenophylla, Coffea guarini, Coffea liberica var. dewevrei, Coffea racemosa, Coffea liberica, Coffea kapakata, Coffea brevipes, Coffea salvatrix]; PPO [Coffea arabica, Coffea eugenioides, Coffea canephora, Coffea stenophylla, Coffea guarini, Coffea liberica var. dewevrei, Coffea racemosa, Coffea liberica, Coffea kapakata, Coffea brevipes, Coffea salvatrix]

Wuyts, N.; De Waele, D.; Swennen, R. Extraction and partial characterization of polyphenol oxidase from banana (Musa acuminata Grande naine) roots (2006), Plant Physiol. Biochem., 44, 308-314.
Organisms: Musa acuminata
Natural substrates and products: D-catechin + O2 -> ?; dopamine + O2 -> ?; the enzyme plays a role in enzymatic browning, rapid discolouration of leaf, stem and root tissue after injury and strong pigmentation of tissue extracts, PPO and phenolic compounds could be an important part of the plants defence system against pests and diseases, including root parasitic nematodes, e.g. Radopholus similis
Substrates and products: 4-methylcatechol + O2 -> 4-methyl-1,2-benzoquinone + H2O; caffeic acid + O2 -> ?; catechol + 1/2 O2 -> 1,2-benzoquinone + H2O (low activity); chlorogenic acid + O2 -> ?; D-catechin + O2 -> ? (best substrate); L-dopa + 1/2 O2 -> L-dopaquinone + H2O (i.e. L-3,4-dihydroxyphenylalanine, low activity); the enzyme catalyzes the hydroxylation of monophenols to o-diphenols, monophenolase activity EC 1.14.18.1, and the oxidation of the o-diphenols to o-quinones, diphenolase activity EC 1.10.3.1, cross-reaction analysis, overview
Inhibitors (-): 4-hydroxybenzoic acid; Citric acid (slight inhibition); dithiothreitol (complete inhibition at 0.150 mM of the root enzyme); EDTA (inhibits the root enzyme, while the pulp enzyme is only poorly inhiibited); L-ascorbic acid (complete inhibition at 0.90 mM of the root enzyme, and at 1 mM of the pulp enzyme); L-cysteine (complete inhibition at 0.973 mM of the root enzyme, and at 1 mM of the pulp enzyme); Sodium metabisulfite (complete inhibition at 0.109 mM of the root enzyme, and at 1 mM of the pulp enzyme)
KM: Michaelis-Menten kinetics; 0.6 mM for dopamine (pH 6.5, 25°C); 1.2 mM for D-catechin (pH 6.5, 25°C); 6.2 mM for chlorogenic acid (pH 6.5, 25°C); 8.3 mM for 4-methylcatechol (pH 6.5, 25°C); 9.5 mM for caffeic acid (pH 6.5, 25°C); 56.3 mM for L-Dopa (pH 6.5, 25°C); 69 mM for catechol (pH 6.5, 25°C)
Source tissue: fruit (pulp and peel); leaf; tissue distribution, overview; root (aerenchyma in the cortex); stem
pH optimum: 6.5 (assay at)
Temperature optimum: 25 °C (assay at)
Purification: optimization of enzyme extraction from roots, best using 0.2 M phosphate buffer at pH 7.0 with 5% insoluble polyvinylpyrrolidone and 0.25% Triton X-100, overview
Names used: catecholase; cf. 1.14.18.1; o-diphenoloxidase; polyphenol oxidase; PPO

Sutay Kocabas, D.; Bakir, U.; Phillips, S.E.; McPherson, M.J.; Ogel, Z.B. Purification, characterization, and identification of a novel bifunctional catalase-phenol oxidase from Scytalidium thermophilum (2008), Appl. Microbiol. Biotechnol., 79, 407-415.
Organisms: Aspergillus niger, Bos taurus, Homo sapiens
Substrates and products: 2 catechol + O2 -> 2 1,2-benzoquinone + 2 H2O (the highest oxidase activity is observed against catechol) [Homo sapiens, Bos taurus, Aspergillus niger]; caffeic acid + O2 -> caffeoyl quinone + H2O [Homo sapiens, Bos taurus, Aspergillus niger]; L-Dopa + O2 -> L-dopaquinone + H2O [Homo sapiens, Bos taurus, Aspergillus niger]; no activity is detected against L-tyrosine and common laccase substrates such as 2,2'-azino-bis(3-ethylbenzthiazoline-6-sulfonic acid) and syringaldazine with the exception of weak activity with p-hydroquinone [Homo sapiens, Bos taurus, Aspergillus niger]; p-hydroquinone + O2 -> ? [Homo sapiens, Bos taurus, Aspergillus niger]
Cofactors: heme (the enzyme contains heme) [Homo sapiens, Bos taurus, Aspergillus niger]
Source tissue: erythrocyte [Homo sapiens]; liver [Bos taurus]
Names used: catalase-phenol oxidase (bifunctional enzyme) [Homo sapiens, Bos taurus, Aspergillus niger]; CATPO [Homo sapiens, Bos taurus, Aspergillus niger]

Campello, S.; Beltramini, M.; Giordano, G.; Di Muro, P.; Marino, S.M.; Bubacco, L. Role of the tertiary structure in the diphenol oxidase activity of Octopus vulgaris hemocyanin (2008), Arch. Biochem. Biophys., 471, 159-167.
Organisms: Octopus vulgaris
Substrates and products: L-dopa + 1/2 O2 -> L-dopaquinone + H2O
Metals and ions: Zn2+
Molecular weight: 50000, 30000, and 20000 Da functional units of native enzyme, SDS-PAGE. 17675, 18162, and 29685 Da, mass spectrum shows the data processed by the maximum entropy deconvolution system (MaxEnt)
Purification: ion exchange chromatography
Names used: Diphenol oxidase; tyrosinase

Kanade, S.R.; Suhas, V.L.; Chandra, N.; Gowda, L.R. Functional interaction of diphenols with polyphenol oxidase. Molecular determinants of substrate/inhibitor specificity (2007), FEBS J., 274, 4177-4187.
Organisms: Ipomoea batatas, Lablab purpureus
Protein: co-1 (Q9ZP19) [Ipomoea batatas]
Substrates and products: 2 catechol + O2 -> 2 1,2-benzoquinone + 2 H2O [Ipomoea batatas]; 2 catechol + O2 -> 2 1,2-benzoquinone + 2 H2O (field bean PPO obeys Michaelis-Menten kinetics and exhibits the phenomenon of inhibition by excess substrate for catechol, 4-methylcatechol and 4-tert-butylcatechol) [Lablab purpureus]; 2 dopamine + O2 -> 2 4-(2-aminoethyl)-1,2-benzoquinone + 2 H2O [Lablab purpureus]; 2,3,4-trihydroxybenzoic acid + O2 -> ? [Lablab purpureus, Ipomoea batatas]; 3,4-dihydroxyphenylacetic acid + O2 -> ? [Lablab purpureus]; 3,4-dihydroxyphenylacetic acid + O2 -> (3,4-dioxocyclohexa-1,5-dien-1-yl)acetic acid + H2O [Ipomoea batatas]; 4-methylcatechol + O2 -> 4-methyl-1,2-benzoquinone [Ipomoea batatas]; 4-methylcatechol + O2 -> 4-methyl-1,2-benzoquinone (field bean PPO obeys Michaelis-Menten kinetics and exhibits the phenomenon of inhibition by excess substrate for catechol, 4-methylcatechol and 4-tert-butylcatechol) [Lablab purpureus]; 4-tert-butylcatechol + O2 -> 4-tert-butyl-1,2-benzoquinone + H2O [Ipomoea batatas]; 4-tert-butylcatechol + O2 -> ? (field bean PPO obeys Michaelis-Menten kinetics and exhibits the phenomenon of inhibition by excess substrate for catechol, 4-methylcatechol and 4-tert-butylcatechol) [Lablab purpureus]; pyragallol is not oxidized by ibCO [Ipomoea batatas]
Inhibitors (-): 2,3-Dihydroxybenzoic acid [Ipomoea batatas, Lablab purpureus]; 3,4,5-Trihydroxybenzoic acid [Ipomoea batatas, Lablab purpureus]; 3,4-dihydroxybenzoic acid [Ipomoea batatas, Lablab purpureus]; 4-methylcatechol (field bean PPO obeys Michaelis-Menten kinetics and exhibits the phenomenon of inhibition by excess substrate for catechol, 4-methylcatechol and 4-tert-butylcatechol) [Lablab purpureus]; 4-tert-butylcatechol (field bean PPO obeys Michaelis-Menten kinetics and exhibits the phenomenon of inhibition by excess substrate for catechol, 4-methylcatechol and 4-tert-butylcatechol) [Lablab purpureus]; benzoic acid [Ipomoea batatas, Lablab purpureus]; catechol (field bean PPO obeys Michaelis-Menten kinetics and exhibits the phenomenon of inhibition by excess substrate for catechol, 4-methylcatechol and 4-tert-butylcatechol) [Lablab purpureus]; m-hydroxybenzoic acid [Ipomoea batatas, Lablab purpureus]; o-hydroxybenzoic acid [Ipomoea batatas, Lablab purpureus]; p-hydroxybenzoic acid [Ipomoea batatas, Lablab purpureus]; Phenylthiourea [Ipomoea batatas, Lablab purpureus]
Ki: 2.3 mM for 3,4,5-Trihydroxybenzoic acid [Lablab purpureus, Ipomoea batatas]
IC50: 0.043 mM for Phenylthiourea [Ipomoea batatas]; 0.07 mM for Phenylthiourea [Lablab purpureus]; 1.1 mM for m-hydroxybenzoic acid [Lablab purpureus]; 1.2 mM for benzoic acid [Lablab purpureus]; 1.3 mM for p-hydroxybenzoic acid [Lablab purpureus]; 2.8 mM for 3,4-dihydroxybenzoic acid [Lablab purpureus]; 3.6 mM for o-hydroxybenzoic acid [Lablab purpureus]; 3.7 mM for 2,3-Dihydroxybenzoic acid [Lablab purpureus]; 3.8 mM for 3,4,5-Trihydroxybenzoic acid [Lablab purpureus]
KM: 1.5 mM for dopamine [Lablab purpureus]; 2.9 mM for 3,4-dihydroxyphenylacetic acid [Lablab purpureus]; 3.9 mM for 4-tertiary butylcatechol [Ipomoea batatas]; 4 mM for 2,3,4-trihydroxybenzoic acid [Lablab purpureus]; 4.1 mM for 4-tert-butylcatechol [Lablab purpureus]; 4.5 mM for 4-methylcatechol [Lablab purpureus]; 5.2 mM for 4-methylcatechol [Ipomoea batatas]; 5.6 mM for 2,3,4-trihydroxybenzoic acid [Ipomoea batatas]; 6 mM for 3,4-dihydroxyphenylacetic acid [Ipomoea batatas]; 9 mM for catechol [Ipomoea batatas]; 12 mM for catechol [Lablab purpureus]
kcat: 3.05 s-1 for 2,3,4-trihydroxybenzoic acid [Lablab purpureus]; 4.9 s-1 for dopamine [Lablab purpureus]; 7.48 s-1 for catechol [Lablab purpureus]; 11.48 s-1 for 3,4-dihydroxyphenylacetic acid [Lablab purpureus]; 26.66 s-1 for 4-methylcatechol [Lablab purpureus]; 48.05 s-1 for 4-tert-butylcatechol [Lablab purpureus]
Specific activity: 1574 µmol/min/mg [Ipomoea batatas]; 29300 µmol/min/mg [Lablab purpureus]
Source tissue: seed [Lablab purpureus]; tuber [Ipomoea batatas]
Subunits: monomer (SDS-PAGE) [Ipomoea batatas]
Molecular weight: 38000 Da (SDS-PAGE) [Ipomoea batatas]
Purification: 99% purity [Lablab purpureus]
Names used: 1,2-benzene: oxygen oxidoreductase [Lablab purpureus, Ipomoea batatas]; ibCO (sweet potato catechol oxidase) [Ipomoea batatas]; polyphenol oxidase [Lablab purpureus, Ipomoea batatas]; PPO [Lablab purpureus]

Jaenicke, E.; Decker, H. Kinetic properties of catecholoxidase activity of tarantula hemocyanin (2008), FEBS J., 275, 1518-1528.
Organisms: Aphonopelma californicum (nom. dub.)
Substrates and products: 2 catechol + O2 -> 2 1,2-benzoquinone + 2 H2O; dopamine + O2 -> dopaminequinone + H2O; epinephrine + O2 -> ?; L-dihydroxyphenylalanine + O2 -> L-dopaquinone + H2O (L-dopa); to investigate the substrate specificity of activated hemocyanin, the turnover of several diphenols is compared using an oxygen electrode; N-acetyldopamine + O2 -> ? (NADA); norepinephrine + O2 -> ?
Metals and ions: copper
Activators (+): SDS (after the addition of SDS, the catecholoxidase activity of Eurypelma hemocyanin develops gradually over a period of 5 min until a constant activity is reached)
Inhibitors (-): azide (typical inhibitors of catecholoxidase, also inhibit the phenoloxidase activity of activated hemocyanin); dopamine (at high dopamine concentration, a decrease in activity is observed, indicating substrate inhibition); kojic acid (typical inhibitors of catecholoxidase, also inhibit the phenoloxidase activity of activated hemocyanin); L-mimosine (typical inhibitors of catecholoxidase, also inhibit the phenoloxidase activity of activated hemocyanin); Phenylthiourea (typical inhibitors of catecholoxidase, also inhibit the phenoloxidase activity of activated hemocyanin); tyramine (typical inhibitors of catecholoxidase, also inhibit the phenoloxidase activity of activated hemocyanin)
Ki: fitting attempts reveal that inhibition by phenylthiourea and azide is not in accordance with a competitive binding model, the binding affinity of the inhibitors can not be determined by fitting the data; 0.0119 mM for kojic acid (with dopamine as a substrate); 0.0477 mM for L-mimosine (with dopamine as a substrate); 0.2782 mM for tyramine (with dopamine as a substrate); 29.64 mM for dopamine (at substrate concentrations above 4 mM, substrate inhibition is observed and the data are fitted to a simple model for substrate inhibition. KM, kcat and KI are obtained for the inhibitory binding site)
KM: 1.22 mM for dopamine (at substrate concentrations above 4 mM, substrate inhibition is observed and the data are fitted to a simple model for substrate inhibition. KM, kcat and KI are obtained for the inhibitory binding site); 1.45 mM for dopamine (substrate range 0.3-4 mM)
kcat: 5.7 s-1 for dopamine (at substrate concentrations above 4 mM, substrate inhibition is observed and the data are fitted to a simple model for substrate inhibition. KM, kcat and KI are obtained for the inhibitory binding site); 6 s-1 for dopamine (substrate range 0.3-4 mM)
pH optimum: 7 (assay at)
Stability: The activated state of Eurypelma hemocyanin is stable for several hours.
Names used: catecholoxidase; hemocyanin; phenoloxidase

Chisari, M.; Barbagallo, R.N.; Spagna, G. Characterization and role of polyphenol oxidase and peroxidase in browning of fresh-cut melon (2008), J. Agric. Food Chem., 56, 132-138.
Organisms: Cucumis melo
Protein: two different varieties Cucumis melo L. cantalupensis cv. Charentais and Cucumis melo L. inodorus cv. Amarillo. Polyphenol oxidase (PPO) and peroxidase (POD) are extracted from two different varieties of melon
Substrates and products: 3,4-dihydroxyphenylacetic acid + O2 -> (3,4-dioxocyclohexa-1,5-dien-1-yl)acetic acid + H2O
Inhibitors (-): D-fructose (D-fructose at different concentrations, PPO activities are measured at 25°C and pH 7.0 to determine inhibitor effects of sugars on enzymatic activities. PPO activities from both cultivars show a decreasing pattern as sugar concentration in the assay medium increases); D-glucose (D-glucose at different concentrations, PPO activities are measured at 25°C and pH 7.0 to determine inhibitor effects of sugars on enzymatic activities. PPO activities from both cultivars show a decreasing pattern as sugar concentration in the assay medium increases)
KM: 6.66 mM for 3,4-dihydroxyphenylacetic acid (for Cucumis melo L. inodorus cv. Amarillo); 7.18 mM for 3,4-dihydroxyphenylacetic acid (for Cucumis melo L. cantalupensis cv. Charentais)
pH optimum: 7 (for Cucumis melo L. cantalupensis cv. Charentais); 7.5 (for Cucumis melo L. inodorus cv. Amarillo)
pH range: 4-9 (PPO activities are determined in a pH range of 4.0-9.0)
Temperature optimum: 60 °C (melon PPO has maximum activity at 60°C in both Charentais and Amarillo cultivars)
Temperature range: PPO activities are assayed at various reaction temperatures as controlled by a circulation water bath. The temperature is varied over the range of 5-80°C (+/-0.1°C)
Application: agriculture (quality loss of fruits, the major enzyme responsible for the browning reaction is polyphenol oxidase)

Fang, C.; Wang, C.; Xiong, Y.L.; Pomper, K.W. Extraction and characterization of polyphenol oxidase in pawpaw (Asimina triloba) fruit (2007), J. Food Biochem., 31, 603-620.
Organisms: Asimina triloba
Protein: pawpaw fruit
Substrates and products: catechol + O2 -> o-benzoquinone + H2O
KM: 326.6 mM for catechol (Km of pawpaw fruit PPO is comparable with the Km of PPO from other fruits)
Source tissue: fruit
Molecular weight: 28200 Da (PPO exists as two isoforms with molecular weights of 28.2 and 38.3 kDa, SDS-PAGE); 28300 Da (PPO exists as two isoforms with molecular weights of 28.2 and 38.3 kDa, SDS-PAGE)
pH optimum: 6.5-7 (PPO activity varies with pH and is the greatest at pH 6.5-7.0)
pH range: 4-8.5 (pH optimum is determined over a pH 4.0-8.5 range)
Temperature optimum: 5-20 °C (enzyme exhibits the greatest activity in the temperature zone of 5-20°C)
Temperature range: 5-80 °C (crude enzyme exhibits a maximum activity at 5-20°C, but a brief exposure to 40-80°C results in a rapid decline or complete loss of the enzyme activity)
Purification: purified by gel filtration
Application: agriculture (could help pawpaw growers and food processors to develop proper storage and processing methods to avoid the undesirable color changes)
Names used: polyphenol oxidase; PPO

Perdomo-Morales, R.; Montero-Alejo, V.; Perera, E.; Pardo-Ruiz, Z.; Alonso-Jimenez, E. Hemocyanin-derived phenoloxidase activity in the spiny lobster Panulirus argus (Latreille, 1804) (2008), Biochim. Biophys. Acta, 1780, 652-658.
Organisms: Panulirus argus
Protein: spiny lobster
Substrates and products: 2 catechol + O2 -> 2 1,2-benzoquinone + 2 H2O; 2 dopamine + O2 -> 2 4-(2-aminoethyl)-1,2-benzoquinone + 2 H2O (dopamine is the most specific substrate); L-Dopa + O2 -> L-dopaquinone + H2O; phenoloxidase activity is not observed when tyramine and tyrosine (monophenols) were used as substrates
Inhibitors (-): catechol (catechol produces substrate inhibition above 16 mM); dopamine (dopamine produces substrate inhibition above 2 mM)
KM: 0.181 mM for dopamine (SDS-activated hemocyanin); 2.565 mM for L-Dopa (SDS-activated hemocyanin); 7.174 mM for catechol (SDS-activated hemocyanin)
Source tissue: hemolymph
Subunits: trimer (1 * 77000 + 1 * 80000 + 1 * 89000)
Molecular weight: 77000 Da (1 * 77000 + 1 * 80000 + 1 * 89000); 80000 Da (1 * 77000 + 1 * 80000 + 1 * 89000); 89000 Da (1 * 77000 + 1 * 80000 + 1 * 89000); 170000 Da (incubation of native hemocyanin with trypsin, produces a band of 170000 Da with intense phenoloxidase activity); 190000 Da (incubation of native hemocyanin with chymotrypsin, produces a band of 190000 Da with intense phenoloxidase activity)
pH optimum: 5.5 (there are two peaks of optimal pH, at pH 5.5 and pH 7.0); 7 (there are two peaks of optimal pH, at pH 5.5 and pH 7.0)
Purification: Sephacryl S-300 gel filtration
Names used: hemocyanin (behaves as a catecholoxidase and shows phenoloxidase activity in vitro); phenoloxidase

Dedeoglu, N.; Guler, O.O. Differential in vitro inhibition of polyphenoloxidase from a wild edible mushroom Lactarius salmonicolor (2009), J. Enzyme Inhib. Med. Chem., 24, 464-470.
Organisms: Lactarius salmonicolor
Substrates and products: 2 catechol + O2 -> 2 1,2-benzoquinone + 2 H2O; 4-methylcatechol + O2 -> ?; pyrogallol + O2 -> ?
Activators (+): sulfosalicylic acid
Inhibitors (-): beta-mercaptoethanol; glutathione; L-cysteine; L-tyrosine; oxalic acid; p-aminobenzenesulfonamide; syringic acid
Ki: 0.0000743 mM for oxalic acid; 0.00067 mM for glutathione; 0.0031 mM for beta-mercaptoethanol; 0.0145 mM for L-cysteine; 0.0214 mM for syringic acid; 0.0267 mM for p-aminobenzenesulfonamide; 1.75 mM for L-tyrosine
IC50: 0.00038 mM for L-tyrosine; 0.12 mM for oxalic acid; 0.15 mM for L-cysteine; 0.23 mM for p-aminobenzenesulfonamide; 0.4 mM for syringic acid; 0.49 mM for beta-mercaptoethanol; 0.91 mM for glutathione
KM: 1.809 mM for 4-methylcatechol; 9.465 mM for pyrogallol; 25 mM for catechol
Molecular weight: 65000 Da (SDS-PAGE)
pH optimum: 6 (substrate: 4-methylcatechol, optimal pH is dependent of the substrate); 7 (substrate: catechol, optimal pH is dependent of the substrate); 7.5 (substrate: pyrogallol 4-methylcatechol, optimal pH is dependent of the substrate)
pH range: 4.5-11
Temperature optimum: 5 °C (incubation time: 5 min, optimal temperature depends on incubation time); 25 °C (assay at); 30 °C (incubation time: 40 min, optimal temperature depends on incubation time)
Temperature range: 5-50 °C
Purification: using a Sepharose 4B-L-tyrosine-p-amino benzoic acid affinity column
Names used: LsPPO; polyphenoloxidase

Kouakou, T.H.; Kouadio, Y.J.; Kouame, P.; Waffo-Teguo, P.; Decendit, A.; Merillon, J.M. Purification and biochemical characterization of polyphenol oxidases from embryogenic and nonembryogenic cotton (Gossypium hirsutum L.) cells (2009), Appl. Biochem. Biotechnol., 158, 285-301.
Organisms: Gossypium hirsutum
Substrates and products: 2 catechol + O2 -> 2 1,2-benzoquinone + 2 H2O (enzyme shows high affinity to this substrate); 2 catechol + O2 -> 2 1,2-benzoquinone + 2 H2O (enzyme shows highest affinity to this substrate); 4-methylcatechol + O2 -> ? (enzyme shows high affinity to this substrate); 4-methylcatechol + O2 -> ? (enzyme shows highest affinity to this substrate); catechin + O2 -> ? (enzyme shows moderate affinity to this substrate); dopamine + O2 -> ? (enzyme shows moderate affinity to this substrate); gallic acid + O2 -> ? (enzyme shows very low affinity to this substrate); PPO shows activity with biphenols, triphenol but not with monophenols; pyrogallol + O2 -> ? (enzyme shows low affinity to this substrate); tetramethylbenzidine + O2 -> ? (enzyme shows low affinity to this substrate)
Metals and ions: Ca2+ (highly activates PPO); Mg2+ (highly activates PPO); Mn2+ (highly activates PPO)
Activators (+): highest activity is measured using the following buffer composition: sodium phosphate + Triton X-100 (1%) + PVP (0.5%) + EDTA (1.0 mM) + sodium thiosulfate (0.25%)
Inhibitors (-): ascorbic acid (markedly inhibits PPO); Ba2+ (moderately inhibits PPO); Cu2+ (moderately inhibits PPO); dithiothreitol (markedly inhibits PPO); FeCl3 (markedly inhibits PPO); SnCl2 (markedly inhibits PPO); Sodium metabisulfite (markedly inhibits PPO); Zn2+ (moderately inhibits PPO)
Specific activity: compared to PPO from R405-2000, a nonembryogenic cultivar, PPO from coker 312 (embryogenic cultivar) shows a higher PPO activity increasing markedly form primary culture to third subculture
Source tissue: cell suspension culture (coker 312 seeds are used. Cotton cell suspensions are obtained from calli derived from hypocotyl segments of plant. Coker 312 cell suspensions show the development of embryogenic structures); cell suspension culture (R405-2000 seeds are used. Cotton cell suspensions are obtained from calli derived from hypocotyl segments of plant. R405-2000 cell suspensions does not show the development of embryogenic structures)
Molecular weight: 55000 Da (SDS-PAGE)
pH optimum: 6 (optimal pH, highest activity is measured using the following buffer composition: sodium phosphate + Triton X-100 (1%) + PVP (0.5%) + EDTA (1.0 mM) + sodium thiosulfate (0.25%)); 6.5 (assay at); 7 (optimal pH, highest activity is measured using the following buffer composition: sodium phosphate + Triton X-100 (1%) + PVP (0.5%) + EDTA (1.0 mM) + sodium thiosulfate (0.25%))
Temperature optimum: 25 °C
pH stability: 5-6 (enzyme retains 95% of its activity); 6-7 (enzyme retains 95% of its activity)
Thermal stability: 20-30 °C (60 min)
Purification: using a Sephadex G-200 column balanced with 0.1 M sodium phosphate buffer (pH 6.5)
Names used: polyphenol oxidase; PPO (from Coker 312, an embryogenic cultivar); PPO (from R405-2000, an nonembryogenic cultivar)

Gasparetti, C.; Faccio, G.; Arvas, M.; Buchert, J.; Saloheimo, M.; Kruus, K. Discovery of a new tyrosinase-like enzyme family lacking a C-terminally processed domain: production and characterization of an Aspergillus oryzae catechol oxidase (2009), Appl. Microbiol. Biotechnol., 86, 213-226.
Organisms: Aspergillus oryzae
Substrates and products: 2 catechol + O2 -> 2 1,2-benzoquinone + 2 H2O; 4-tert-butylcatechol + O2 -> ?; aminophenol + O2 -> ?; aniline + O2 -> ? (enzyme shows also activity after 24 h incubation); caffeic acid + O2 -> ?; guaiacol + O2 -> ?; p-cresol + O2 -> ? (enzyme shows also activity after 24 h incubation); phenol + O2 -> ? (enzyme shows also activity after 24 h incubation); tyrosol + O2 -> ? (enzyme shows also activity after 24 h incubation)
Post-translational modification: proteolytic modification (the N-terminal analysis of the protein reveals N-terminal processing taking place in the Kex2/furin-type protease cleavage site and removing the first 51 amino acids from the putative N-terminus)
Molecular weight: 39350 Da (MALDI-TOF); 40480 Da (MALDI-TOF); 53000 Da (SDS-PAGE)
pH optimum: 5.6; 7 (assay at)
pH range: 5-7
Temperature optimum: 25 °C (assay at)
pH stability: 5 (cosiderable activity loss below pH 5.0)
Thermal stability: 50 °C (half-live 20 h at 50°C); 60 °C (enzyme shows thermostability up to 60°C, half-live 2 h at 60°C)
Cloning: AoCO4 is expressed in Trichoderma reesei under the strong cbh1 promoter, resulting in high yields of extracellular enzyme, corresponding to 1.5 g/l production of the enzyme
Purification: AoCO4 is purified with a two-step purification procedure, consisting of cation and anion exchange chromatography
Names used: AoCO4; catechol oxidase

Gheibi, N.; Saboury, A.A.; Haghbeen, K.; Rajaei, F.; Pahlevan, A.A. Dual effects of aliphatic carboxylic acids on cresolase and catecholase reactions of mushroom tyrosinase (2009), J. Enzyme Inhib. Med. Chem., 24, 1076-1081.
Organisms: Agaricus bisporus
Substrates and products: 4-[(4-methylbenzol)azo]-1,2-benzenediol + O2 -> ?
Activators (+): 2-oxo-butanoic acid (2.2 mM, catecholase activity: 140%); 2-oxo-octanoic acid (3.2 mM, catecholase activity: 163%); Acrylic acid (1.25 mM, catecholase activity: 342%); mushroom tyrosinase's catecholase activity is activated by some n-alkyl carboxylic acid derivates whereas mushroom tyrosinase's cresolase activity is inhibited by the same substances; propanoic acid (2 mM, catecholase activity: 245%); Pyruvic acid (1 mM, catecholase activity: 215%)
pH optimum: 6.8 (assay at)
Temperature optimum: 20 °C (assay at)
Names used: catecholase (mushroom tyrosinase shows catecholase and creolase activities)